ZNF706: innate immunity interactions
Curated in InnateDB. Organism: Homo sapiens.

APP physically associates with ZNF706 (physical association). protein array, PMID 21832049